# mucin-2
KEGG ortholog K10955
Symbol: MUC2

Pathways
Amoebiasis (map05146)
Gastric cancer (map05226)

Functional classification
KEGG Orthology (KO) > Brite Hierarchies > Protein families: genetic information processing > Membrane trafficking
Membrane trafficking > Others > Mucins > Secretory mucins

Genes in model organisms
Homo sapiens (human): MUC2
Mus musculus (house mouse): Muc2
Rattus norvegicus (rat): Muc2

References
Gum JR Jr et al. Molecular cloning of human intestinal mucin (MUC2) cDNA. Identification of the amino terminus and overall sequence similarity to prepro-von Willebrand factor. J Biol Chem 269:2440-6 (1994) PMID:8300571
Johansson ME et al. Proteomic analyses of the two mucus layers of the colon barrier reveal that their main component, the Muc2 mucin, is strongly bound to the Fcgbp protein. J Proteome Res 8:3549-57 (2009) doi:10.1021/pr9002504
Dharmani P et al. Tumor necrosis factor-alpha and Muc2 mucin play major roles in disease onset and progression in dextran sodium sulphate-induced colitis. PLoS One 6:e25058 (2011) doi:10.1371/journal.pone.0025058
